Relations of Homo sapiens SNAR-A3 in Comparative Toxicogenomics Database, through Pathway Commons

SNAR-A3 is affected by rotenone [PMID 29955902]; silicon dioxide [PMID 34973136].